Data on one enzyme class from the literature (BRENDA) (part 12 of 15)
Reaction: a (5-L-glutamyl)-peptide + an amino acid = a peptide + a 5-L-glutamyl amino acid
Reaction and mechanism in Oryctolagus cuniculus: a (5-L-glutamyl)-peptide + an amino acid = a peptide + a 5-L-glutamyl amino acid (mechanism) [Bagrel 1981]; a (5-L-glutamyl)-peptide + an amino acid = a peptide + a 5-L-glutamyl amino acid (kinetic mechanism, pH-dependence) [Bagrel 1981]; a (5-L-glutamyl)-peptide + an amino acid = a peptide + a 5-L-glutamyl amino acid (kinetic study) [Bagrel 1981]
Natural substrates and products in Oryctolagus cuniculus: glutathione + an amino acid -> L-cysteinylglycine + a 5-L-glutamyl-amino acid (involved in 5-L-glutamyl cycle of glutathione metabolism) [Shaw 1983a]
Substrates and products in Oryctolagus cuniculus: (5-L-glutamyl)-peptide + acceptor + H+ -> peptide + 5-L-glutamyl amino acid [Bagrel 1981]; 5-L-glutamyl-3-carboxy-4-nitroanilide + glycylglycine -> 5-L-glutamyl-glycylglycine + 3-carboxy-4-nitroaniline [Bagrel 1981, Shaw 1983a]; 5-L-glutamyl-4-nitroanilide + glycylglycine -> 4-nitroaniline + 5-L-glutamylglycylglycine [Bagrel 1981]; (5-L-glutamyl)-peptide + acceptor + H+ -> peptide + 5-L-glutamyl amino acid (donor: 5-L-Glu-3-sulfonic-4-nitroanilide) [Shaw 1983a]; (5-L-glutamyl)-peptide + acceptor + H+ -> peptide + 5-L-glutamyl amino acid (donor: GSH S-substituted derivatives) [Shaw 1983a]; (5-L-glutamyl)-peptide + acceptor + H+ -> peptide + 5-L-glutamyl amino acid (Glu-donor is 5-L-Glu-4-nitroanilide) [Shaw 1983a]; (5-L-glutamyl)-peptide + acceptor + H+ -> peptide + 5-L-glutamyl amino acid (acceptors are amino acids or dipeptides) [Shaw 1983a]; (5-L-glutamyl)-peptide + acceptor + H+ -> peptide + 5-L-glutamyl amino acid (donor: 5-L-Glu-naphthylamide) [Shaw 1983a]; (5-L-glutamyl)-peptide + acceptor + H+ -> peptide + 5-L-glutamyl amino acid (acceptor specificity, overview) [Shaw 1983a]; (5-L-glutamyl)-peptide + acceptor + H+ -> peptide + 5-L-glutamyl amino acid (Glu-donor is GSH) [Shaw 1983a]; 5-L-glutamyl-4-nitroanilide + glycylglycine -> 4-nitroaniline + 5-L-glutamylglycylglycine (best acceptor) [Shaw 1983a]; 5-L-glutamyl-4-nitroanilide + L-cystine -> 4-nitroaniline + 5-L-glutamyl-L-cystine [Shaw 1983a]; glutathione + acceptor -> cysteinylglycine + 5-L-glutamyl-acceptor [Shaw 1983a]
Inhibitors (-) in Oryctolagus cuniculus: glycylglycine (high concentration, pH 6.0-7.5) [Bagrel 1981]; glycylglycine [Shaw 1983a]
KM in Oryctolagus cuniculus: kinetic study [Bagrel 1981]
Localisation in Oryctolagus cuniculus: membrane [Bagrel 1981]; membrane (extrinsic to plasma membrane) [Shaw 1983a]
Source tissue in Oryctolagus cuniculus: liver [Bagrel 1981, Shaw 1983a]; duodenum [Shaw 1983a]; intestine [Shaw 1983a]; pancreas [Shaw 1983a]
Post-translational modification in Oryctolagus cuniculus: glycoprotein (rich in carbohydrates) [Shaw 1983a]
pH optimum in Oryctolagus cuniculus: pH-dependence of reaction kinetics [Bagrel 1981]; 9 (transferase activity) [Bagrel 1981]; 10 (hydrolase reaction) [Bagrel 1981]
pH range in Oryctolagus cuniculus: 6-12 [Bagrel 1981]
Temperature optimum in Oryctolagus cuniculus: 30 °C (assay at) [Bagrel 1981]
Purification in Oryctolagus cuniculus: solubilized with Lubrol/deoxycholate [Bagrel 1981]
Substrates and products in Bacillus pumilus: 5-L-glutamyl-4-nitroanilide + Ala-Ala-Ala -> 4-nitroaniline + 5-L-glutamyl-Ala-Ala-Ala [Moallic 2006]; 5-L-glutamyl-4-nitroanilide + Arg -> 4-nitroaniline + 5-L-glutamyl-Arg [Moallic 2006]; 5-L-glutamyl-4-nitroanilide + Gly-Gly -> 4-nitroaniline + 5-L-glutamyl-Gly-Gly [Moallic 2006]; 5-L-glutamyl-4-nitroanilide + Gly-Gly-Ala -> 4-nitroaniline + 5-L-glutamyl-Gly-Gly-Ala [Moallic 2006]; 5-L-glutamyl-4-nitroanilide + Gly-Gly-Gly -> 4-nitroaniline + 5-L-glutamyl-Gly-Gly-Gly [Moallic 2006]; 5-L-glutamyl-4-nitroanilide + H2O -> L-glutamate + 4-nitroaniline [Moallic 2006]; 5-L-glutamyl-4-nitroanilide + Ile -> 4-nitroaniline + 5-L-glutamyl-Ile [Moallic 2006]; 5-L-glutamyl-4-nitroanilide + Lys -> 4-nitroaniline + 5-L-glutamyl-Lys [Moallic 2006]; 5-L-glutamyl-4-nitroanilide + Met -> 4-nitroaniline + 5-L-glutamyl-Met [Moallic 2006]; 5-L-glutamyl-4-nitroanilide + Thr -> 4-nitroaniline + 5-L-glutamyl-Thr [Moallic 2006]
Inhibitors (-) in Bacillus pumilus: 6-diazo-5-oxo-L-norleucine (1 mM, complete inhibition) [Moallic 2006]; Co2+ (slight inhibition) [Moallic 2006]; EDTA (1 mM, 35% inhibition) [Moallic 2006]; EGTA (1 mM, 28% inhibition) [Moallic 2006]; iodoacetate (1 mM, 9% inhibition) [Moallic 2006]; L-Ser (10 mM, 26% inhibition) [Moallic 2006]; pepstatin (0.0005 mM, 9% inhibition) [Moallic 2006]; PMSF (1 mM, 11% inhibition) [Moallic 2006]; Zn2+ (slight inhibition) [Moallic 2006]
KM in Bacillus pumilus: 0.073 mM for 5-L-glutamyl-4-nitroanilide (hydrolysis) [Moallic 2006]
Localisation in Bacillus pumilus: extracellular [Moallic 2006]
Source tissue in Bacillus pumilus: culture medium [Moallic 2006]
Subunits in Bacillus pumilus: dimer (1 * 38000 + 1 * 23000, only the large subunit is active when the enzyme is dissociated under denaturing conditions. The behavior of the native enzyme suggests that the active site of the large subunit is masked by the small subunit, SDS-PAGE) [Moallic 2006]
Molecular weight in Bacillus pumilus: 23000 Da (1 * 38000 + 1 * 23000, only the large subunit is active when the enzyme is dissociated under denaturing conditions. The behavior of the native enzyme suggests that the active site of the large subunit is masked by the small subunit, SDS-PAGE) [Moallic 2006]; 38000 Da (1 * 38000 + 1 * 23000, only the large subunit is active when the enzyme is dissociated under denaturing conditions. The behavior of the native enzyme suggests that the active site of the large subunit is masked by the small subunit, SDS-PAGE) [Moallic 2006]; 61000 Da (gel filtration) [Moallic 2006]
pH optimum in Bacillus pumilus: 8.8-9 (reaction with Gly-Gly as acceptor) [Moallic 2006]
Temperature optimum in Bacillus pumilus: 62 °C [Moallic 2006]
Thermal stability in Bacillus pumilus: 43 °C (10 min, completely stable) [Moallic 2006]
Cloning in Bacillus pumilus: expression in Bacillus subtilis 168 [Saini 2021]
Application in Bacillus pumilus: synthesis (enzymatic synthesis of L-theanine) [Saini 2021]
Natural substrates and products in Helicobacter pylori: (5-L-glutamyl)-peptide + an amino acid -> peptide + 5-L-Glu-Xaa (the enzyme plays an important role on the growth of Helicobacter pylori. Higher GGT activity provides an advantage to the growth of Helicobacter pylori in vitro) [Gong 2004]; GGT is sufficient for inhibition of T-cell proliferation by Helicobacter pylori because the inhibitory effect is completely abolished in GGT-deficient mutants of the bacteria [Schmees 2007]; (5-L-glutamyl)-peptide + an amino acid -> peptide + a 5-L-glutamyl amino acid [Ki 2013]
Substrates and products in Helicobacter pylori: (5-L-glutamyl)-peptide + an amino acid -> peptide + 5-L-Glu-Xaa [Gong 2004]; 5-L-glutamyl-4-nitroanilide + Gly-Gly -> 4-nitroaniline + 5-L-glutamyl-Gly-Gly [Boanca 2006]; 5-L-glutamyl-4-nitroanilide + H2O -> 4-nitroaniline + L-glutamate [Boanca 2006]; 5-L-glutamyl-4-nitroanilide + glycylglycine -> 4-nitroaniline + 5-L-glutamyl-glycylglycine [Ki 2013]
Activators (+) in Helicobacter pylori: glutathione (enhances activity) [Gong 2004]; Gly-Gly (enhances activity) [Gong 2004]
Inhibitors (-) in Helicobacter pylori: L-serine sodium borate complex [Gong 2004]
KM in Helicobacter pylori: 0.0109 mM for 5-L-glutamyl-4-nitroanilide (37°C, pH 8.0, transpeptidase reaction with Gly-Gly) [Boanca 2006]; 0.0125 mM for 5-L-glutamyl-4-nitroanilide (37°C, pH 8.0, hydrolysis) [Boanca 2006]; 2.5 mM for Gly-Gly (37°C, pH 8.0) [Boanca 2006]
Specific activity in Helicobacter pylori: 3.59 µmol/min/mg (hydrolysis of glutathione) [Boanca 2006]
Function in Helicobacter pylori: physiological function (the enzyme induces cell cycle arrest at the G1-S phase transition in AGS cells) [Kim 2010]; physiological function (the enzyme partakes in glutathione uptake by Helicobacter pylori) [Ki 2013]
Expression in Helicobacter pylori: up-regulated (at pH 4.0, the bacterium augments enzyme production in the presence of glutamine (about 10 mM) in the medium, which predominantly occurs after a 6-min time-lag) [Ki 2013]
Post-translational modification in Helicobacter pylori: proteolytic modification (the 60000 Da proenzyme is kinetically competent to form the mature 40000 and 20000 Da subunits and exhibits maximal autoprocessing activity at neutral pH. Processing is required for enzymatic activity) [Boanca 2006]
Variants in Helicobacter pylori: T380A (mutant enzyme can not process even after 30 days at 37 °C, no enzymatic activity) [Boanca 2006]; T380S (mutant enzyme is strongly impaired with respect to processing. Prolonged incubation (more than 30 days) at 37°C leads to complete maturation of the T380S mutant. Vmax for hydrolysis of 5-L-glutamyl-4-nitroanilide is 8.8fold lower than wild-type enzyme. Vmax for transpeptidation of 5-L-glutamyl-4-nitroanilide of Gly-Gly) [Boanca 2006]
Subunits in Helicobacter pylori: tetramer (2 * 20000 + 2 * 40000, SDS-PAGE) [Boanca 2006]
Molecular weight in Helicobacter pylori: 20000 Da (2 * 20000 + 2 * 40000, SDS-PAGE) [Boanca 2006]; 40000 Da (2 * 20000 + 2 * 40000, SDS-PAGE) [Boanca 2006]; 120000 Da (gel filtration) [Boanca 2006]
pH optimum in Helicobacter pylori: 7.5-8 (hydrolysis of 5-L-glutamyl-4-nitroanilide) [Boanca 2006]
pH range in Helicobacter pylori: 6-9 (pH 6.0: about 40% of maximal activity, pH 9.0: about 70% of maximal activity, hydrolysis of 5-L-glutamyl-4-nitroanilide) [Boanca 2006]
Cloning in Helicobacter pylori: expression in Escherichia coli [Boanca 2006]
Purification in Helicobacter pylori: recombinant enzyme [Boanca 2006]
Natural substrates and products in Corynebacterium glutamicum: a (5-L-glutamyl)-peptide + an amino acid -> a peptide + a 5-L-glutamyl amino acid [Walter 2016]
Substrates and products in Corynebacterium glutamicum: L-gamma-glutamyl-4-nitroanilide + glycylglycine -> 4-nitroaniline + 5-L-glutamyl-glycylglycine [Walter 2016]; L-gamma-glutamyl-4-nitroanilide + L-glutamate -> 4-nitroaniline + 5-L-glutamyl-L-glutamate [Walter 2016]; L-gamma-glutamyl-4-nitroanilide + L-glutamine -> 4-nitroaniline + 5-L-glutamyl-L-glutamine [Walter 2016]; L-gamma-glutamyl-4-nitroanilide + L-leucine -> 4-nitroaniline + 5-L-glutamyl-L-leucine [Walter 2016]; L-gamma-glutamyl-4-nitroanilide + L-methionine -> 4-nitroaniline + 5-L-glutamyl-L-methionine [Walter 2016]; L-gamma-glutamyl-4-nitroanilide + L-valine -> 4-nitroaniline + 5-L-glutamyl-L-valine [Walter 2016]; L-gamma-glutamyl-4-nitroanilide is a chromogenic substrate. With the isolated recombinant enzyme, it is determined that besides GPNA also the dipeptides gamma-Glu-Glu, gamma-Glu-Gln, gamma-Glu-Met, gamma-Glu-Val, and gamma-Glu-Leu are hydrolyzed, cf. EC 3.4.19.13 [Walter 2016]
Inhibitors (-) in Corynebacterium glutamicum: NaCl (at 10% NaCl, GgtBCg still retains 70% of its initial activity. Further addition of NaCl to concentrations of 15%, 20%, and 22.5% reduces the activity to 30%, 27%, and 20%, respectively. For all tested salt concentrations, activity is higher in the presence of glycyl-glycine than in its absence) [Walter 2016]
KM in Corynebacterium glutamicum: 0.123 mM for L-gamma-glutamyl-4-nitroanilide (pH 9.6, 37°C, recombinant enzyme) [Walter 2016]
Specific activity in Corynebacterium glutamicum: quantitation of dipeptides and amino acids by HPLC in whole-cell assays [Walter 2016]
Function in Corynebacterium glutamicum: evolution (the enzyme belongs to the superfamily of N-terminal nucleophile (NTN-)aminohydrolases) [Walter 2016]; malfunction (gamma-glutamyl transpeptidase activity is abolished upon deletion of ggtB. But although deletion and overexpression of ggtB has significant effects on intracellular dipeptide concentrations, it is neither essential for biosynthesis nor catabolismof these dipeptides in vivo) [Walter 2016]; physiological function (gamma-glutamyl transpeptidase activity is associated with intact cells of Corynebacterium glutamicum. Enzyme GgtB catalyzes the concentration-dependent synthesis and hydrolysis of gamma-glutamyl dipeptides and shows strong glutaminase activity. The intracellular concentrations of five gamma-glutamyl dipeptides, i.e. gamma-Glu-Glu, gamma-Glu-Gln, gamma-Glu-Val, gamma-Glu-Leu, gamma-Glu-Met, are determined by HPLC-MS. Metabolic profiling reveals that ggtB is not essential for theformation of intracellular gamma-glutamyl dipeptides. GgtBCg might contribute to catabolism by hydrolyzing L-glutamine to glutamate and ammonia) [Walter 2016]
Localisation in Corynebacterium glutamicum: cell surface (the enzyme is a lipoprotein and is attached to the outer side of the cytoplasmic membrane) [Walter 2016]; membrane (the enzyme is a lipoprotein and is attached to the outer side of the cytoplasmic membrane) [Walter 2016]; prediction of signal peptides in protein sequences of the N-terminus with a putative SpI and a SpII cleavage site, overview [Walter 2016]
Post-translational modification in Corynebacterium glutamicum: lipoprotein (the enzyme is a lipoprotein and is attached to the outer side of the cytoplasmic membrane) [Walter 2016]; proteolytic modification (the enzyme is expressed as a single inactive pre-protein that undergoes posttranslational proteolytic self-cleavage) [Walter 2016]
Variants in Corynebacterium glutamicum: deletion of the complete coding sequence of ggtB in the chromosome of Corynebacterium glutamicum. Intracellular concentrations of gamma-glutamyl dipeptides upon deletion and overexpression of gene ggtB in Corynebacterium glutamicum strain ATCC 13032 [Walter 2016]
Subunits in Corynebacterium glutamicum: heterodimer (bacterial gamma-glutamyl transpeptidase (GGT) is a heterodimeric enzyme, consisting of one large and one small subunit) [Walter 2016]
pH optimum in Corynebacterium glutamicum: 9.6 [Walter 2016]
pH range in Corynebacterium glutamicum: 4-11 (activity range, recombinant enzyme) [Walter 2016]
Temperature optimum in Corynebacterium glutamicum: 45 °C [Walter 2016]
Temperature range in Corynebacterium glutamicum: 22-60 °C (the optimal temperature of GgtBCg is 45°C. The enzyme exhibits 85% and 60% of the maximal activity at 37°C and 22°C, respectively. Whereas GgtBCg retains 50% activity at 60°C, it is completely inactivated at 70°C, recombinant enzyme) [Walter 2016]
Cloning in Corynebacterium glutamicum: gene ggtB, recombinat expression of GgtB with an N-terminal fusion of the chitin-binding domain and intein tag to the target protein, subcloning in Escherichia coli strain DH5alphaMCR and subsequently transformation into and expression in Escherichia coli strain ER25669 [Walter 2016]
Purification in Corynebacterium glutamicum: recombinat GgtB N-terminally tagged with chitin-binding domain and intein tag from Escherichia coli strain ER25669 by chitin affinity chromatography and ultrafiltration [Walter 2016]
Reaction and mechanism in Saccharomyces cerevisiae: a (5-L-glutamyl)-peptide + an amino acid = a peptide + a 5-L-glutamyl amino acid (kinetic study) [Penninckx 1985]
Natural substrates and products in Saccharomyces cerevisiae: glutathione + an amino acid -> L-cysteinylglycine + a 5-L-glutamyl-amino acid (initial step of glutathione degradation) [Mehdi 2001]; glutathione + H2O -> L-cysteinylglycine + L-glutamate [Mehdi 2001]; enzyme activates the yeast cadmium factor 1, responsible for glutathione import into the vacuole [Mehdi 2001]
Substrates and products in Saccharomyces cerevisiae: (5-L-glutamyl)-peptide + acceptor + H+ -> peptide + 5-L-glutamyl amino acid (concurrent reaction: hydrolase reaction with H2O as acceptor) [Penninckx 1985]; (5-L-glutamyl)-peptide + acceptor + H+ -> peptide + 5-L-glutamyl amino acid (concurrent reaction: autotranspeptidation with another donor molecule as acceptor) [Penninckx 1985]; (5-L-glutamyl)-peptide + acceptor + H+ -> peptide + 5-L-glutamyl amino acid (Glu-donor is GSH) [Penninckx 1985]; (5-L-glutamyl)-peptide + acceptor + H+ -> peptide + 5-L-glutamyl amino acid (donor specificity, overview) [Penninckx 1985]; (5-L-glutamyl)-peptide + acceptor + H+ -> peptide + 5-L-glutamyl amino acid [Mehdi 2001]; glutathione + H2O -> L-cysteinylglycine + L-glutamate (hydrolase reaction, concurrent to (auto-)transpeptidation) [Mehdi 2001]
Activators (+) in Saccharomyces cerevisiae: nitrogen starvation induces enzyme activity [Mehdi 2001]; gamma-GT activity is regulated by the balance between the cytoplasmic and vacuolar level of glutathione [Adamis 2009]
Inhibitors (-) in Saccharomyces cerevisiae: product inhibition [Penninckx 1985]
KM in Saccharomyces cerevisiae: kinetic study [Penninckx 1985]; Km values for several amino acids and dipeptides, overview [Penninckx 1985]; 18 mM for glutathione [Mehdi 2001]
Specific activity in Saccharomyces cerevisiae: 120 µmol/min/mg [Penninckx 1985]
Expression in Saccharomyces cerevisiae: up-regulated (exposure to cadmium increases the activities of both gammaglutamyl transferase and glutathione transferase 2) [Adamis 2009]
Localisation in Saccharomyces cerevisiae: cytoplasm [Penninckx 1985]; membrane (bound to vascular membrane) [Mehdi 2001]; vacuole (membrane-bound) [Mehdi 2001]; vacuole (regulation of glutathione import into the vacuoles, kinetics) [Mehdi 2001]
Post-translational modification in Saccharomyces cerevisiae: glycoprotein (31.4% carbohydrates, binds lentil lectin) [Penninckx 1985]; glycoprotein [Mehdi 2001]
Subunits in Saccharomyces cerevisiae: dimer (1 * 64000 + 1 * 23000, SDS/2-mercaptoethanol-PAGE) [Penninckx 1985]
Molecular weight in Saccharomyces cerevisiae: 23000 Da (1 * 64000 + 1 * 23000, SDS/2-mercaptoethanol-PAGE) [Penninckx 1985]; 64000 Da (1 * 64000 + 1 * 23000, SDS/2-mercaptoethanol-PAGE) [Penninckx 1985]; 90000 Da (gel filtration) [Penninckx 1985]
Storage in Saccharomyces cerevisiae: -19°C, at least 2 months [Penninckx 1985]
Reaction and mechanism in Ascaris suum: a (5-L-glutamyl)-peptide + an amino acid = a peptide + a 5-L-glutamyl amino acid (kinetic study) [Hussein 1996]
Natural substrates and products in Ascaris suum: (5-L-glutamyl)-peptide + acceptor + H+ -> peptide + 5-L-glutamyl amino acid [Hussein 1996]; glutathione + an amino acid -> L-cysteinylglycine + a 5-L-glutamyl-amino acid (initial step of glutathione degradation) [Hussein 1996]
Substrates and products in Ascaris suum: (5-L-glutamyl)-peptide + acceptor + H+ -> peptide + 5-L-glutamyl amino acid (acceptor specificity, overview) [Hussein 1996]; 5-L-glutamyl-7-amido-4-methylcoumarin + acceptor -> 7-amino-4-methylcoumarin + 5-L-glutamyl-acceptor (acceptors are amino acids and peptides, overview) [Hussein 1996]; 5-L-glutamyl-7-amido-4-methylcoumarin + acceptor -> 7-amino-4-methylcoumarin + 5-L-glutamyl-acceptor (glycylglycine is best acceptor) [Hussein 1996]; L-glutamyl-gamma-7-amido-4-methylcoumarin + glycylglycine -> 7-amino-4-methylcoumarin + L-glutamyl-glycylglycine [Hussein 1996]
Inhibitors (-) in Ascaris suum: acivicin [Hussein 1996]; D-serine [Hussein 1996]; L- or D-Serine/borate (competitive) [Hussein 1996]; L-(alphaS,5S)-alpha-amino-3-chloro-4,5-dihydro-5-isoxazolacetic acid (i.e. acivicin; in vivo inhibition and accumulation of glutathione; kinetics; strong, irreversible, reacts with glutamyl binding site) [Hussein 1996]; L-serine [Hussein 1996]
Ki in Ascaris suum: 0.3 mM for L-serine (in presence of borate) [Hussein 1996]; 0.42 mM for acivicin [Hussein 1996]; 0.61 mM for D-serine (in presence of borate) [Hussein 1996]
KM in Ascaris suum: kinetic study [Hussein 1996]; Km values for several amino acids and dipeptides, overview [Hussein 1996]; 0.03 mM for 5-L-glutamyl-7-amido-4-methylcoumarin [Hussein 1996]; 1.28 mM for glycylglycine [Hussein 1996]
Specific activity in Ascaris suum: activities with diverse substrates [Hussein 1996]; 1009 µmol/min/mg (purified enzyme) [Hussein 1996]
Localisation in Ascaris suum: membrane [Hussein 1996]
Subunits in Ascaris suum: dimer (1 * 43000 + 1 * 30000, SDS-PAGE) [Hussein 1996]
Molecular weight in Ascaris suum: 30000 Da (1 * 43000 + 1 * 30000, SDS-PAGE) [Hussein 1996]; 43000 Da (1 * 43000 + 1 * 30000, SDS-PAGE) [Hussein 1996]; 70000 Da (gel filtration) [Hussein 1996]
pH optimum in Ascaris suum: 8.5 (assay at) [Hussein 1996]
Temperature optimum in Ascaris suum: 37 °C (assay at) [Hussein 1996]
Purification in Ascaris suum: solubilized by Triton X-100 [Hussein 1996]
Substrates and products in Pseudomonas nitroreducens: gamma-glutamyl-4-nitroanilide + hydroxamate -> 4-nitroaniline + gamma-L-glutamylhydroxamate [Hibi 2019]; the gamma-glutamyltranspeptidase (GGT) from Pseudomonas nitroreducens strain IFO12694 (PnGGT) has a unique preference for primary amines as gamma-glutamyl acceptors over standard L-amino acids and peptides, detection of the structural basis of PnGGT's hydrolysis and transpeptidation reactions, overview. Key interactions between three residues Trp385, Phe417, and Trp525 distinguish PnGGT from other GGTs, the aromatic side chains of Trp385, Phe417, and Trp525 are involved in the recognition of acceptor substrates. Local structures of substrate binding sites [Hibi 2019]
Inhibitors (-) in Pseudomonas nitroreducens: 2-amino-4-([3-(carboxymethyl)phenoxy](methoyl)phosphoryl)butanoic acid (peptidyl phosphonate inhibitor GGsTop, the hydroxy-2-oxoethylamino-oxidanylidene-butane moiety of the inhibitor mimicks an acceptor substrate) [Hibi 2019]
Specific activity in Pseudomonas nitroreducens: 7.1 µmol/min/mg (about, recombinant wild-type enzyme, pH 10.5, 30°C, transpeptidation activity) [Hibi 2019]; 15 µmol/min/mg (about, recombinant enzyme mutant W385T, pH 10.5, 30°C, transpeptidation activity) [Hibi 2019]; 16 µmol/min/mg (about, recombinant enzyme mutant W525A, pH 10.5, 30°C, transpeptidation activity) [Hibi 2019]; 17 µmol/min/mg (about, recombinant enzyme mutant F417Y, pH 10.5, 30°C, transpeptidation activity) [Hibi 2019]
Function in Pseudomonas nitroreducens: comparisons of the active site structures of GGT enzyme from Pseudomonas nitroreducens with those from Escherichia coli and Homo sapiens, overview. The residues around the donor substrate-binding site of PnGGT (Arg94, Asn384, Glu403, Asp406, Ser435, Ser436, Gly456, and Gly456) are conserved among the other GGTs. In the active site of PnGGT, Phe417 in the 411-421 loop and Trp385 form the side wall of the postulated acceptor-binding pocket [Hibi 2019]
Variants in Pseudomonas nitroreducens: F417Y (site-directed mutagenesis, the mutant shows decreased hydrolysis and increased transfer activity, i.e. gamma-glutamyl-p-nitroanilide hydrolysis and gamma-L-glutamylhydroxamate synthesis, compared to wild-type) [Hibi 2019]; W385T (site-directed mutagenesis, the mutant shows decreased hydrolysis and increased transfer activity, i.e. gamma-glutamyl-p-nitroanilide hydrolysis and gamma-L-glutamylhydroxamate synthesis, compared to wild-type) [Hibi 2019]; W525A (site-directed mutagenesis, the mutant shows decreased hydrolysis and increased transfer activity, i.e. gamma-glutamyl-p-nitroanilide hydrolysis and gamma-L-glutamylhydroxamate synthesis, compared to wild-type) [Hibi 2019]
pH optimum in Pseudomonas nitroreducens: 10.5 (assay at) [Hibi 2019]
Temperature optimum in Pseudomonas nitroreducens: 30 °C (assay at) [Hibi 2019]
Crystal structure in Pseudomonas nitroreducens: purified recombinant wild-type PnGGT enzyme, sitting drop vapor diffusion method, mixing of 0.001 ml of 3-5 mg/ml protein in 0.1 M HEPES, pH 7.0, with 0.001 ml reservoir solution containing 16% PEG 8000, 15% PEG 400, 0.1 M HEPES, pH 7.0, 50 mM glycylglycine, and equilibration against 0.5 ml of reservoir solution, 20°C, 1 week, method optimization, X-ray diffraction structure determination and analysis at 1.57-1.70 A resolution, molecular replacement method using the structure of Escherichia coli GGT (EcGGT, PDB ID 2DG5) as the template, modeling [Hibi 2019]
Cloning in Pseudomonas nitroreducens: gene ggt, recombinant overexpression of wild-type and mutant enzymes [Hibi 2019]; expression in Escherichia coli Rosetta-gami B (DE3) [Saini 2021]
Purification in Pseudomonas nitroreducens: recombinant wild-type and mutant enzymes [Hibi 2019]; two-step purification, DEAE cellulofine and Butyl FF column chromatography [Saini 2021]
Application in Pseudomonas nitroreducens: synthesis (enzymatic synthesis of L-theanine) [Saini 2021]
Substrates and products in Toona sinensis: (S,S)-gamma-glutamyl-(cis-S-1-propenyl)-thioglycine + ? -> (S)-(cis-S-1-propenyl)thioglycine + L-glutamate [Liu 2016]; L-gamma-glutamyl-4-nitroanilide + glycylglycine -> 4-nitroaniline + 5-L-glutamyl-glycylglycine [Liu 2016]
Activators (+) in Toona sinensis: Fe3+ (strong activation) [Liu 2016]; K+ (slight activation) [Liu 2016]; Mn2+ (slight activation) [Liu 2016]
Inhibitors (-) in Toona sinensis: Ca2+ (slight inhibition) [Liu 2016]; Cu2+ (strong inhibition) [Liu 2016]; Mg2+ (slight inhibition) [Liu 2016]; Na+ (slight inhibition) [Liu 2016]; Zn2+ (strong inhibition) [Liu 2016]
KM in Toona sinensis: 3.6 mM for L-gamma-glutamyl-4-nitroanilide (pH 8.0, 37°C) [Liu 2016]
Specific activity in Toona sinensis: 8.92 µmol/min/mg (purified enzyme, pH 8.0, 37°C) [Liu 2016]
Function in Toona sinensis: physiological function (gamma-glutamyl transpeptidase (GGT) is a widely distributed enzyme from bacteria to plants and mammals that catalyzes the cleavage of the gamma-glutamyl linkage of gamma-glutamyl compounds, such as glutathione and transfer of the gamma-glutamyl residue either to amino acid or peptides (transpeptidation) or water (hydrolysis, EC 3.4.19.13). GGT catalyzes the release of the glutamic acid moiety from (S,S)-gamma-glutamyl-(cis-S-1-propenyl)-thioglycine, a flavor precursor found in Toona sinensis. Toona sinensis shoots and young leaves with unique aroma are consumed as a delicious seasonal vegetable in China. GGT may play an important role in the formation of volatile sulfur-containing compounds, including propene thiol which determines the characteristic aroma of Toona sinensis vegetables) [Liu 2016]
Source tissue in Toona sinensis: leaf [Liu 2016]
Subunits in Toona sinensis: heterodimer (1 * 64000 + 1 * 26000, SDS-PAGE) [Liu 2016]
Molecular weight in Toona sinensis: 90100 Da (gel filtration) [Liu 2016]
pH optimum in Toona sinensis: 7 [Liu 2016]
pH range in Toona sinensis: 3-10 (optimum activity at pH 7.0, 80% of maximal activity at pH 6.5-8.0, and residual activity sharply decreased to less than 50% at above pH 10.0 or below pH 4.0) [Liu 2016]
Temperature optimum in Toona sinensis: 60 °C [Liu 2016]
Temperature range in Toona sinensis: 20-70 °C (activity range, optimum activity at 70°C, relative activities at 30°C and 70°C are approximately 88.86% and 92.75% of the maximal activity, respectively) [Liu 2016]
Thermal stability in Toona sinensis: 20-70 °C (purified native enzyme, the enzyme retains more than 88% of its activity at 20-70°C, but the enzyme activity is significantly decreased at temperatures above 70°C) [Liu 2016]
Purification in Toona sinensis: native enzyme 40.7fold from leaves by ammonium sulfate fractionation, dialysis, and gel filtration [Liu 2016]

Enzyme: EC 2.3.2.2: gamma-glutamyltransferase.
Protein in Oryctolagus cuniculus: male, Fauve de Bourgogne strain [Bagrel 1981]; studied in [Shaw 1983a]
Protein in Bacillus pumilus: originating from Lake Bogoria [Moallic 2006]; studied in [Saini 2021]
Names used in Bacillus pumilus: gamma-glutamyl transpeptidase [Saini 2021]; GGT [Saini 2021]
Protein in Helicobacter pylori: and strainNCTC 4 [Gong 2004]; studied in [Boanca 2006, Schmees 2007, Kim 2010, Ki 2013]
Names used in Helicobacter pylori: gamma-glutamyl transpeptidase [Gong 2004]; GGT [Gong 2004, Schmees 2007, Kim 2010, Ki 2013]; gamma-glutamyltranspeptidase [Kim 2010, Ki 2013]
Protein in Corynebacterium glutamicum: Cgl0954 (Q8NRT7) [Walter 2016]
Names used in Corynebacterium glutamicum: Cgl0954 [Walter 2016]; gamma-glutamyl transpeptidase [Walter 2016]; ggtB [Walter 2016]; see also EC 3.4.19.13 [Walter 2016]
Protein in Saccharomyces cerevisiae: studied in [Penninckx 1985, Adamis 2009]; wild-type and enzyme-deficient strain, nitrogen starvation-induced [Mehdi 2001]
Protein in Ascaris suum: studied in [Hussein 1996]
Protein in Pseudomonas nitroreducens: ggt (E0D5C2) [Hibi 2019]; studied in [Saini 2021]
Names used in Pseudomonas nitroreducens: gamma-glutamyltranspeptidase [Hibi 2019]; GGT [Hibi 2019, Saini 2021]; see also EC 3.4.19.13 [Hibi 2019]; PnGGT [Hibi 2019]; gamma-glutamyl transpeptidase [Saini 2021]
Protein in Toona sinensis: studied in [Liu 2016]
Names used in Toona sinensis: gamma-glutamyl-transpeptidase [Liu 2016]; GGT [Liu 2016]; see also EC 3.4.19.13 [Liu 2016]

References:
[Bagrel 1981] Bagrel, D.; Petitclerc, C.; Schiele, F.; Siest, G. Some kinetic properties of gamma-glutamyltransferase from rabbit liver (1981), Biochim. Biophys. Acta, 658, 220-231.
[Shaw 1983a] Shaw, L.M. gamma-Glutamyltransferase. (gamma-Glutamyl)-peptide:amino acid gamma-glutamyltransferase, EC 2.3.2.2. 1. General (1983), Methods Enzym. Anal. , 3rd Ed. (Bergmeyer, H. U. , ed. ), 3, 349-352.
[Penninckx 1985] Penninckx, M.J.; Jaspers, C.J. Molecular and kinetic properties of purified gamma-glutamyl transpeptidase from yeast (Saccharomyces cerevisiae) (1985), Phytochemistry, 24, 1913-1918.
[Hussein 1996] Hussein, A.S.; Walter, R.D. Purification and characterization of gamma-glutamyl transpeptidase from Ascaris suum (1996), Mol. Biochem. Parasitol., 77, 41-47.
[Mehdi 2001] Mehdi, K.; Thierie, J.; Penninckx, M.J. gamma-Glutamyl transpeptidase in the yeast Saccharomyces cerevisiae and its role in the vacuolar transport and metabolism of glutathione (2001), Biochem. J., 359, 631-637.
[Gong 2004] Gong, M.; Ho, B. Prominent role of gamma-glutamyl-transpeptidase in the growth of Helicobacter pylori (2004), World J. Gastroenterol., 10, 2994-2996.
[Boanca 2006] Boanca, G.; Sand, A.; Barycki, J.J. Uncoupling the enzymatic and autoprocessing activities of Helicobacter pylori gamma-glutamyltranspeptidase (2006), J. Biol. Chem., 281, 19029-19037.
[Moallic 2006] Moallic, C.; Dabonne, S.; Colas, B.; Sine, J.P. Identification and characterization of a gamma-glutamyl transpeptidase from a thermo-alcalophile strain of Bacillus pumilus (2006), Protein J., 25, 391-397.
[Schmees 2007] Schmees, C.; Prinz, C.; Treptau, T.; Rad, R.; Hengst, L.; Voland, P.; Bauer, S.; Brenner, L.; Schmid, R.M.; Gerhard, M. Inhibition of T-cell proliferation by Helicobacter pylori gamma-glutamyl transpeptidase (2007), Gastroenterology, 132, 1820-1833.
[Adamis 2009] Adamis, P.D.; Mannarino, S.C.; Eleutherio, E.C. Glutathione and gamma-glutamyl transferases are involved in the formation of cadmium-glutathione complex (2009), FEBS Lett., 583, 1489-1492.
[Kim 2010] Kim, K.M.; Lee, S.G.; Kim, J.M.; Kim, D.S.; Song, J.Y.; Kang, H.L.; Lee, W.K.; Cho, M.J.; Rhee, K.H.; Youn, H.S.; Baik, S.C. Helicobacter pylori gamma-glutamyltranspeptidase induces cell cycle arrest at the G1-S phase transition (2010), J. Microbiol., 48, 372-377.
[Ki 2013] Ki, M.R.; Yun, N.R.; Hwang, S.Y. Glutamine-induced production and secretion of Helicobacter pylori gamma-glutamyltranspeptidase at low pH and its putative role in glutathione transport (2013), J. Microbiol. Biotechnol., 23, 467-472.
[Hibi 2019] Hibi, T.; Imaoka, M.; Shimizu, Y.; Itoh, T.; Wakayama, M. Crystal structure analysis and enzymatic characterization of gamma-glutamyltranspeptidase from Pseudomonas nitroreducens (2019), Biosci. Biotechnol. Biochem., 83, 262-269 .
[Walter 2016] Walter, F.; Grenz, S.; Ortseifen, V.; Persicke, M.; Kalinowski, J. Corynebacterium glutamicum ggtB encodes a functional gamma-glutamyl transpeptidase with gamma-glutamyl dipeptide synthetic and hydrolytic activity (2016), J. Biotechnol., 232, 99-109 .
[Liu 2016] Liu, C.; Jia, J.; Wang, H.; Xue, L.; Kong, Y.; Wang, F. Purification and characterization of a flavor-related enzyme, gamma-glutamyl-transpeptidase, from Toona sinensis leaves (2016), J. Hortic. Sci. Biotechnol., 91, 611-618 .
[Saini 2021] Saini, M.; Kashyap, A.; Bindal, S.; Saini, K.; Gupta, R. Bacterial gamma-glutamyl transpeptidase, an emerging biocatalyst insights into structure-function relationship and its biotechnological applications (2021), Front. Microbiol., 12, 641251.